A KEGG ortholog group

The ortholog described above: cysteine-type anaerobic sulfatase-maturating enzyme
KEGG ortholog K28783
EC: 1.8.98.7
